Pathway: peptidoglycan biosynthesis
Organism: Pectobacterium atrosepticum (strain SCRI 1043 / ATCC BAA-672) (Erwinia carotovora subsp. atroseptica)

Class: Cell wall biogenesis

Member: D-alanine--D-alanine ligase, gene ddl (ECA3813), UniProt Q6D0I5, EC 6.3.2.4
  2 D-alanine + ATP = D-alanyl-D-alanine + ADP + phosphate + H(+) [RHEA:11224]
  Cofactors: Mg(2+), Mn(2+)
  Location: Cytoplasm
  Function: Cell wall formation.
  Evidence for the pathway: by sequence model
Member: Phospho-N-acetylmuramoyl-pentapeptide-transferase, gene mraY (ECA3818), UniProt Q6D0I0, EC 2.7.8.13
  UDP-N-acetyl-alpha-D-muramoyl-L-alanyl-gamma-D-glutamyl-meso-2,6-diaminopimeloyl-D-alanyl-D-alanine + di-trans,octa-cis-undecaprenyl phosphate = di-trans,octa-cis-undecaprenyl diphospho-N-acetyl-alpha-D-muramoyl-L-alanyl-D-glutamyl-meso-2,6-diaminopimeloyl-D-alanyl-D-alanine + UMP [RHEA:28386]
  Cofactors: Mg(2+)
  Location: Cell inner membrane; Multi-pass membrane protein
  Function: Catalyzes the initial step of the lipid cycle reactions in the biosynthesis of the cell wall peptidoglycan: transfers peptidoglycan precursor phospho-MurNAc-pentapeptide from UDP-MurNAc-pentapeptide onto the lipid carrier undecaprenyl phosphate, yielding undecaprenyl-pyrophosphoryl-MurNAc-pentapeptide, known as lipid I.
  Evidence for the pathway: by sequence model
Member: Biosynthetic peptidoglycan transglycosylase, gene mtgA (ECA0317), UniProt Q3V7N8, EC 2.4.99.28
  [GlcNAc-(1->4)-Mur2Ac(oyl-L-Ala-gamma-D-Glu-L-Lys-D-Ala-D-Ala)](n)-di-trans,octa-cis-undecaprenyl diphosphate + beta-D-GlcNAc-(1->4)-Mur2Ac(oyl-L-Ala-gamma-D-Glu-L-Lys-D-Ala-D-Ala)-di-trans,octa-cis-undecaprenyl diphosphate = [GlcNAc-(1->4)-Mur2Ac(oyl-L-Ala-gamma-D-Glu-L-Lys-D-Ala-D-Ala)](n+1)-di-trans,octa-cis-undecaprenyl diphosphate + di-trans,octa-cis-undecaprenyl diphosphate + H(+) [RHEA:23708]
  Location: Cell inner membrane; Single-pass membrane protein
  Function: Peptidoglycan polymerase that catalyzes glycan chain elongation from lipid-linked precursors.
  Evidence for the pathway: by sequence model
Member: UDP-N-acetylglucosamine 1-carboxyvinyltransferase, gene murA (ECA0301), UniProt Q6DAF2, EC 2.5.1.7
  phosphoenolpyruvate + UDP-N-acetyl-alpha-D-glucosamine = UDP-N-acetyl-3-O-(1-carboxyvinyl)-alpha-D-glucosamine + phosphate [RHEA:18681]
  Location: Cytoplasm
  Function: Cell wall formation. Adds enolpyruvyl to UDP-N-acetylglucosamine.
  Evidence for the pathway: by sequence model
Member: UDP-N-acetylenolpyruvoylglucosamine reductase, gene murB (ECA0213), UniProt Q6DAP0, EC 1.3.1.98
  UDP-N-acetyl-alpha-D-muramate + NADP(+) = UDP-N-acetyl-3-O-(1-carboxyvinyl)-alpha-D-glucosamine + NADPH + H(+) [RHEA:12248]
  Cofactors: FAD
  Location: Cytoplasm
  Function: Cell wall formation.
  Evidence for the pathway: by sequence model
Member: UDP-N-acetylmuramate--L-alanine ligase, gene murC (ECA3814), UniProt Q6D0I4, EC 6.3.2.8
  UDP-N-acetyl-alpha-D-muramate + L-alanine + ATP = UDP-N-acetyl-alpha-D-muramoyl-L-alanine + ADP + phosphate + H(+) [RHEA:23372]
  Location: Cytoplasm
  Evidence for the pathway: by sequence model
Member: UDP-N-acetylmuramoylalanine--D-glutamate ligase, gene murD (ECA3817), UniProt Q6D0I1, EC 6.3.2.9
  UDP-N-acetyl-alpha-D-muramoyl-L-alanine + D-glutamate + ATP = UDP-N-acetyl-alpha-D-muramoyl-L-alanyl-D-glutamate + ADP + phosphate + H(+) [RHEA:16429]
  Location: Cytoplasm
  Evidence for the pathway: by sequence model
Member: UDP-N-acetylmuramoyl-L-alanyl-D-glutamate--2,6-diaminopimelate ligase, gene murE (ECA3820), UniProt Q6D0H8, EC 6.3.2.13
  UDP-N-acetyl-alpha-D-muramoyl-L-alanyl-D-glutamate + meso-2,6-diaminopimelate + ATP = UDP-N-acetyl-alpha-D-muramoyl-L-alanyl-gamma-D-glutamyl-meso-2,6-diaminopimelate + ADP + phosphate + H(+) [RHEA:23676]
  Cofactors: Mg(2+)
  Location: Cytoplasm
  Function: Catalyzes the addition of meso-diaminopimelic acid to the nucleotide precursor UDP-N-acetylmuramoyl-L-alanyl-D-glutamate (UMAG) in the biosynthesis of bacterial cell-wall peptidoglycan.
  Evidence for the pathway: by sequence model
Member: UDP-N-acetylglucosamine--N-acetylmuramyl-(pentapeptide) pyrophosphoryl-undecaprenol N-acetylglucosamine transferase, gene murG (ECA3815), UniProt Q6D0I3, EC 2.4.1.227
  di-trans,octa-cis-undecaprenyl diphospho-N-acetyl-alpha-D-muramoyl-L-alanyl-D-glutamyl-meso-2,6-diaminopimeloyl-D-alanyl-D-alanine + UDP-N-acetyl-alpha-D-glucosamine = di-trans,octa-cis-undecaprenyl diphospho-[N-acetyl-alpha-D-glucosaminyl-(1->4)]-N-acetyl-alpha-D-muramoyl-L-alanyl-D-glutamyl-meso-2,6-diaminopimeloyl-D-alanyl-D-alanine + UDP + H(+) [RHEA:31227]
  Location: Cell inner membrane; Peripheral membrane protein; Cytoplasmic side
  Evidence for the pathway: by sequence model
Member: Glutamate racemase, gene murI (ECA4237), UniProt Q6CZB6, EC 5.1.1.3
  L-glutamate = D-glutamate [RHEA:12813]
  Evidence for the pathway: by sequence model
